EP300: innate immunity interactions
Curated in InnateDB. Organism: Homo sapiens.

EP300 and RUNX1 physically associate with TP53 (physical association; RUNX1 DNA). coimmunoprecipitation, epithelial cell, colorectal cancer cell line, PMID 23148227
EP300 physically associates with CDKN1A promoter (physical association; CDKN1A DNA). chromatin immunoprecipitation assay, epithelial cell, embryonic kidney cell line, PMID 21804610
EP300 physically associates with DUSP1 promoter (physical association; DUSP1 DNA). chromatin immunoprecipitation assay, epithelial cell of lung, lung adenocarcinoma cell line, PMID 21060794
EP300 physically associates with MMP9 promoter (physical association; MMP9 DNA). chromatin immunoprecipitation assay, duct epithelial cell, cholangiocarcinoma cell line, PMID 25217963
EP300 physically associates with PLA2G4A promoter (physical association). chromatin immunoprecipitation assay, smooth muscle cell, tracheal smooth muscle, PMID 21268080
EP300 transcriptionally upregulates the ORMDL3 promoter (transcriptional regulation; ORMDL3 DNA). chromatin immunoprecipitation assay, epithelial cell of lung, lung adenocarcinoma cell line, PMID 22546552
ERCC5 physically associates with EP300 (physical association). anti bait coimmunoprecipitation, fibroblast of lung, embryonic fibroblast cell line, PMID 22954786
JUN physically associates with EP300 (physical association). anti bait coimmunoprecipitation, smooth muscle cell, tracheal smooth muscle, PMID 21268080
NR3C1 and EP300 physically associate with DUSP1 promoter (physical association; DUSP1 DNA). coimmunoprecipitation, epithelial cell of lung, lung adenocarcinoma cell line, PMID 21060794
PTGS2 physically associates with EP300 (physical association). anti bait coimmunoprecipitation, epithelial cell, ovary adenocarcinoma cell line, PMID 21187340
TP53 physically associates with EP300 (physical association). anti bait coimmunoprecipitation, epithelial cell, ovary adenocarcinoma cell line, PMID 21187340